Regulated entity: ZNF423
Type: protein
Organism: Homo sapiens
Identifier: Q2M1K9
Protein name: Zinc finger protein 423

Curated causal relations that act on it:
1. miR-23a (microRNA) down-regulates the quantity of ZNF423 by post transcriptional regulation.
  Evidence (PMID 19800867; Homo sapiens): These results suggest that the anti-adipogenic effect of miR-27b in hMADS cells is due, at least in part, to suppression of PPARgamma.